Major anabolic GPCR signaling cascades in BMSCs
G protein-coupled receptor signaling in osteogenic bone mesenchymal stem/stromal cells. Trevor J. Wolfe, et al. Front Cell Dev Biol. 2026 Jun 01;14(NA). PMC13265572, F2

Major anabolic GPCR signaling cascades in BMSCs. Current bone anabolic compounds target Gαs-, Gαi/o-, and Gαq/11-coupled GPCRs. Upon activation by their respective ligands and/or anabolic agent, β-AR, EP2/4, and PTH1R induce cAMP production and CREB phosphorylation to ultimately promote the expression of osteogenic commitment genes. Persistent SNS signaling through β-AR elevates cAMP but paradoxically suppresses osteogenesis, an effect that can be mitigated by beta blockers. Many Gαs signaling pathways also enhance osteogenesis through crosstalk with Wnt/β-catenin signaling, including inhibition of GSK3β and subsequent β-catenin nuclear accumulation. Calcimimetics and calcilytics modulate CaSR, which couples to Gαi/o and Gαq/11 G-proteins. G⍺i/o-coupled CaSR signaling inhibits the canonical cAMP pathway, while Gαq/11 signaling stimulates the PLC/IP3/DAG and ERK pathways, ultimately inducing the expression of osteogenic commitment genes

Candidate Homo sapiens genes, from OCR of the figure and alias matching: PTH1R, SOST, PTH, RELB, CASR, GSK3B, APC, CTNNB1, RUNX2, IGF1, CCND1
